Organism: Wolbachia sp. subsp. Brugia malayi (strain TRS)

Sub-pathway: CoA from (R)-pantothenate
Step 4 of 5: Phosphopantetheine adenylyltransferase, gene coaD (Wbm0801), UniProt Q5GRI5, EC 2.7.7.3
  (R)-4'-phosphopantetheine + ATP + H(+) = 3'-dephospho-CoA + diphosphate [RHEA:19801]
  Cofactors: Mg(2+)
  Location: Cytoplasm
  Function: Reversibly transfers an adenylyl group from ATP to 4'-phosphopantetheine, yielding dephospho-CoA (dPCoA) and pyrophosphate.
  Evidence for the pathway: by sequence model
Step 5 of 5: Dephospho-CoA kinase, gene coaE (Wbm0259), UniProt Q5GT26, EC 2.7.1.24
  3'-dephospho-CoA + ATP = ADP + CoA + H(+) [RHEA:18245]
  Location: Cytoplasm
  Evidence for the pathway: by sequence model

Pathway: coenzyme A biosynthesis (cofactor biosynthesis) in Wolbachia sp. subsp. Brugia malayi (strain TRS).
